Type: peptide

Targets:
- Y1 receptor [NPY1R] (agonist; pEC50 7.1; human; PMID 8590988)
- Y1 receptor [Npy1r] (agonist, full agonist; pIC50 8.0-8.6; rat; PMID 1316999)
- Y1 receptor [Npy1r] (agonist, full agonist; pKi 10.6; rat; PMID 9145427)
- Y2 receptor [NPY2R] (agonist, full agonist; pKi 6.2; human; PMID 7592910)
- Y4 receptor [Npy4r] (agonist, full agonist; pKi 8.3; rat; PMID 9210181)
- Y4 receptor [Npy4r] (agonist, full agonist; pIC50 8.4-9.5; mouse; PMID 8641440)
- Y4 receptor [NPY4R] (agonist, full agonist; pKi 7.7; human; PMID 7493937)
- Y4 receptor [Npy4r] (agonist, full agonist; pKi 8.3-10.7; rat; PMID 9145427, 8643536, 9210181)

Ligand: [Leu31,Pro34]NPY